Target: Ammonium transporter Rh type A
Class: transporter
Family: SLC42 family of Rhesus glycoprotein ammonium transporters
Genes: human RHAG; mouse Rhag; rat Rhag

Ligands:
- [14C]methylamine (binding, non-selective; human; PMID 12846905)